Multiple-injections of lipopolysaccharide (LPS) is effective in preventing type 1 diabetes mellitus (type 1 DM)
Is There a Role for Bioactive Lipids in the Pathobiology of Diabetes Mellitus?. Undurti N. Das. Front Endocrinol (Lausanne). 2017;8:182. PMC5539435, Figure 2

Multiple-injections of lipopolysaccharide (LPS) is effective in preventing type 1 diabetes mellitus (type 1 DM). LPS administration suppresses spleen T lymphocyte proliferation, increases the generation of T regulatory, reduces the synthesis of T-helper 1 pro-inflammatory cytokines [interleukin-2 (IL-2), interleukin-1 (IL-1), interferon-γ (IFN-γ), and tumor necrosis factor-α (TNF-α)], and downregulates toll-like receptor-4 (TLR-4) and its downstream MyD88-dependent signaling pathway and enhances IL-4 and IL-10 and antioxidant defenses. Multiple injections of LPS induce tolerogenic dendritic cell (DC) subset with low TLR-4 expression and, thus, prevent development of type 1 DM in non-obese diabetic mice [see text and Wang et al. ()].

Possible Homo sapiens genes, matched automatically to the figure's text: IL2, IL4, IL11, IRF6, IL10, TNF
